Nom1: innate immunity interactions
Curated in InnateDB. Organism: Mus musculus.

Eed interacts with Nom1 (physical association). coimmunoprecipitation, stem cell, embryo, PMID 24457600; affinity chromatography technology, PMID 24457600